nop14 (ZFIN:ZDB-GENE-030131-9691)
GO-CAM causal activity model. Organism: Danio rerio.

Annotated activities:
- nop14 acts causally upstream of or within hematopoietic stem cell differentiation [PMID 19332767]